nbeal2 (ZFIN:ZDB-GENE-100922-283)
Organism: Danio rerio
Type: Gene Ontology causal activity model

Annotated activities:
- nbeal2 acts causally upstream of or within platelet formation [PMID 21765411]